2-(4-methyl-1,3-thiazol-5-yl)ethanol
Mus musculus, Comparative Toxicogenomics Database, MeSH C012572

Effects on cell and tissue processes:
- [Glyphosate affects thiazole metabolic process] which results in decreased abundance of 2-(4-methyl-1,3-thiazol-5-yl)ethanol, in Testis (PMID 37087751)
